# N-carbamoylputrescine amidase
EC 3.5.1.53
Class: Hydrolases > Acting on carbon-nitrogen bonds, other than peptide bonds > In linear amides
Systematic name: N-carbamoylputrescine amidohydrolase
Also called: carbamoylputrescine hydrolase; NCP

Reaction
- N-carbamoylputrescine + H2O = putrescine + CO2 + NH3

Reactions in KEGG
- N-Carbamoylputrescine + H2O <=> Putrescine + CO2 + Ammonia (R01152)

Substrates
- N-carbamoylputrescine; H2O

Products
- putrescine; CO2; NH3

Pathways
- Arginine and proline metabolism (map00330)
- Metabolic pathways (map01100)
- Biosynthesis of secondary metabolites (map01110)

Orthologs
- N-carbamoylputrescine amidase (aguB, K12251): Arabidopsis NLP1

History
- EC 3.5.1.53 created 1986

References
- Yanagisawa H and Suzuki Y. Preparation and properties of N-carbamylputrescine amidohydrolase from maize shoots. Phytochemistry 21:2201-2203 (1982)
